Drug group: Guaiazulen
KEGG drug group DG01149

Class:
Anti-inflammatory
DG01504  Nonsteroidal anti-inflammatory drug (NSAID)
Gastrointestinal agent
DG01975  Agents for peptic ulcer

Members:
D01037  1,4-Dimethyl-7-isopropylazulene (JAN)  <JP>
D02075  Sodium gualenate (INN)  <JP>
D02706  Sodium gualenate hydrate (JAN)  <JP>

Comment:
ATC code: S01XA01
